Tig
Organism: Drosophila melanogaster
Protein name: Tiggrin

Receptors in cell-cell communication lists:
- if (Integrin alpha-PS2): listed by FlyPhoneDB, FlyPhoneDB2; other; high rank; annotation
- mys (Integrin beta-PS): listed by FlyPhoneDB, FlyPhoneDB2; other; high rank; annotation